polr3f (ZFIN:ZDB-GENE-040426-972)
GO-CAM causal activity model. Organism: Danio rerio.

Annotated activities:
- polr3f acts causally upstream of or within retina development in camera-type eye [mutant phenotype: PMID 15716491]